Organism: Xylella fastidiosa (strain M23)

Sub-pathway: (S)-tetrahydrodipicolinate from L-aspartate
Step 4 of 4: 4-hydroxy-tetrahydrodipicolinate reductase, gene dapB (XfasM23_0391), UniProt B2I841, EC 1.17.1.8
  (S)-2,3,4,5-tetrahydrodipicolinate + NAD(+) + H2O = (2S,4S)-4-hydroxy-2,3,4,5-tetrahydrodipicolinate + NADH + H(+) [RHEA:35323]
  (S)-2,3,4,5-tetrahydrodipicolinate + NADP(+) + H2O = (2S,4S)-4-hydroxy-2,3,4,5-tetrahydrodipicolinate + NADPH + H(+) [RHEA:35331]
  Location: Cytoplasm
  Evidence for the pathway: by sequence model

Sub-pathway: LL-2,6-diaminopimelate from (S)-tetrahydrodipicolinate (succinylase route)
Step 3 of 3: Succinyl-diaminopimelate desuccinylase, gene dapE (XfasM23_0081), UniProt B2I6B4, EC 3.5.1.18
  N-succinyl-(2S,6S)-2,6-diaminopimelate + H2O = (2S,6S)-2,6-diaminopimelate + succinate [RHEA:22608]
  Cofactors: Zn(2+), Co(2+)
  Function: Catalyzes the hydrolysis of N-succinyl-L,L-diaminopimelic acid (SDAP), forming succinate and LL-2,6-diaminopimelate (DAP), an intermediate involved in the bacterial biosynthesis of lysine and meso-diaminopimelic acid, an essential component of bacterial cell walls.
  Evidence for the pathway: by sequence model

Sub-pathway: DL-2,6-diaminopimelate from LL-2,6-diaminopimelate
Step 1 of 1: Diaminopimelate epimerase, gene dapF (XfasM23_0734), UniProt B2IA16, EC 5.1.1.7
  (2S,6S)-2,6-diaminopimelate = meso-2,6-diaminopimelate [RHEA:15393]
  Location: Cytoplasm
  Function: Catalyzes the stereoinversion of LL-2,6-diaminopimelate (L,L-DAP) to meso-diaminopimelate (meso-DAP), a precursor of L-lysine and an essential component of the bacterial peptidoglycan.
  Evidence for the pathway: by sequence model

Pathway: L-lysine biosynthesis via DAP pathway (amino-acid biosynthesis) in Xylella fastidiosa (strain M23).
